MNXR157765: Glycogen phosphorylase 4 units

Reaction: Glycogen 4 units linear glucan + 4 phosphate = 4 D-glucopyranose 1-phosphate
Not balanced or not checked.
Compounds:
- Glycogen 4 units linear glucan (MNXM1093066; biggM:glyg4n)
- phosphate (MNXM9; chebi:43474), HO4P, charge -2, SMILES [H]OP(=O)([O-])[O-]
- D-glucopyranose 1-phosphate (MNXM1364212; chebi:57629), C6H11O9P, charge -2, SMILES O=P([O-])([O-])OC1O[C@H](CO)[C@@H](O)[C@H](O)[C@H]1O

The same reaction in each source database:
- BiGG GLCP3 (Glycogen phosphorylase 4 units): 4 D-Glucose 1-phosphate = 4 Phosphate + Glycogen  4 units  linear glucan
